ITGAV-ITGB3-PPAP2b complex

Organism: Homo sapiens

Subunits:
Integrin alpha-V (ITGAV, UniProt P06756). The alpha-V (ITGAV) integrins are receptors for vitronectin, cytotactin, fibronectin, fibrinogen, laminin, matrix metalloproteinase-2, osteopontin, osteomodulin, prothrombin, thrombospondin and vWF. They recognize the sequence R-G-D in a wide array of ligands. In case of HIV-1 infection, the interaction with extracellular viral Tat protein seems to enhance angiogenesis in Kaposi's sarcoma lesions.
Integrin beta-3 (ITGB3, UniProt P05106)
Lipid phosphate phosphohydrolase 3 (PPAP2B, UniProt O14495), EC 3.1.3.4. Catalyzes the conversion of phosphatidic acid (PA) to diacylglycerol (DG). In addition it hydrolyzes lysophosphatidic acid (LPA), ceramide-1-phosphate (C-1-P) and sphingosine-1-phosphate (S-1-P). The relative catalytic efficiency is LPA = PA > C-1-P > S-1-P. May be involved in cell adhesion and in cell-cell interactions.